Uracil
Homo sapiens, Comparative Toxicogenomics Database, MeSH D014498

Interactions in context:
- APP protein mutant form results in decreased abundance of Uracil (PMID 39172838)
- PF-06840003 inhibits the reaction [APP protein mutant form results in decreased abundance of Uracil] (PMID 39172838)
- TP53 protein affects the susceptibility to [Uracil co-treated with Tegafur] (PMID 15182437)

Effects on cell and tissue processes:
- [[Air Pollutants results in increased abundance of [Particulate Matter co-treated with Nitrogen Dioxide]] which affects beta-alanine metabolic process] which affects the abundance of Uracil, in Serum (PMID 35091019)
- [ochratoxin A affects regulation of cellular metabolic process] which results in decreased abundance of Uracil, in Kidney Tubules, Proximal, Cell Line (PMID 30559759)
- [Zoledronic Acid affects regulation of cellular metabolic process] which results in increased abundance of Uracil, in Kidney Tubules, Proximal, Epithelial Cells, Cell Line (PMID 28871336)
- [Arsenic Trioxide results in increased uracil metabolic process] which results in increased abundance of Uracil, in HEK293 Cells, Chromatin (PMID 28265077)
- [Arsenic Trioxide results in increased uracil metabolic process] which results in increased abundance of Uracil, in HeLa Cells, Chromatin (PMID 28265077)
- [Isoniazid affects uracil metabolic process] which results in decreased abundance of Uracil, in Hep G2 Cells (PMID 40015660)
- [[Melatonin co-treated with ortho-topolin riboside] affects uracil metabolic process] which affects the abundance of Uracil, in Lung, Cell Line, Tumor (PMID 38325522)
- [[Melatonin co-treated with ortho-topolin riboside] affects uracil metabolic process] which results in decreased abundance of Uracil, in A549 Cells (PMID 38325522)
- [[Omeprazole results in increased susceptibility to Cisplatin] which affects uracil metabolic process] which affects the abundance of Uracil, in A549 Cells (PMID 35447140)
- [ortho-topolin riboside affects uracil metabolic process] which results in decreased abundance of Uracil, in A549 Cells (PMID 35066937)
- [ortho-topolin riboside affects uracil metabolic process] which results in decreased abundance of Uracil, in Lung, Cell Line, Tumor (PMID 35066937)
- [ortho-topolin riboside affects uracil metabolic process] which results in increased abundance of Uracil, in A549 Cells (PMID 35066937)
